DUMP biosynthesis in Burkholderia thailandensis (strain ATCC 700388 / DSM 13276 / CCUG 48851 / CIP 106301 / E264)

Class: Pyrimidine metabolism

Sub-pathway: dUMP from dCTP (dUTP route)
Step 1 of 2: dCTP deaminase, gene dcd (BTH_I0860), UniProt Q2T083, EC 3.5.4.13
  dCTP + H2O + H(+) = dUTP + NH4(+) [RHEA:22680]
  Evidence for the pathway: by sequence model
Step 2 of 2: Deoxyuridine 5'-triphosphate nucleotidohydrolase, gene dut (BTH_I0767), UniProt Q2T0H6, EC 3.6.1.23
  dUTP + H2O = dUMP + diphosphate + H(+) [RHEA:10248]
  Cofactors: Mg(2+)
  Evidence for the pathway: by sequence model
